# S-adenosyl-L-methionine:NAD+ aminocarboxypropyltransferase
KEGG ortholog K27980
Symbol: sbzP
EC: 2.5.1.161
